Curated chemical-gene interactions, Comparative Toxicogenomics Database (part 1 of 7)
Organism: Homo sapiens

The compound results in increased expression of mRNA:
- ABCA12, ACTA2, ADAMTS7, ALS2CL, ANKRD20A11P, ANKRD20A5P, APOBEC3D, APOD, APOL1, AQP11, ARVCF, BCL2L15, BTBD19, BTG2, CCNG2, CD82, CDC42BPG, CDH3, CEACAM1, CFHR3, CIBAR2, COL17A1, CRYAB, CSDC2, CSTA, DRAXIN, DSC3, DSEL, EBI3, EHF, EPS8L3, GASK1B, MIMS2, INKA1, ATOSA, FAS, FBXO2, FEZ1, FXYD3, GABRD, GAST, GDF15, GGT8P, GOLT1A, GPR87, GPX1, GRHL3, HS3ST6, IFI16, IFIT1, IFIT2, IFIT3, INPP5D, INSYN2A, ISG15, KANK3, KCNK6, KLHDC7A, LACC1, LAMP3, LCE1F, LDHD, LINC00324, LOXL4, MDM2, MR1, NBEAP1, NDRG4, NPAS1, NSG1, PANK1, PDE2A, PGF, PI3, PIK3IP1, PLA2G4C, PLCD1, PLEKHB1, PRCD, PRODH, PTAFR, RAB37, PLAAT4, RASAL1, RGMA, RHOC, RHOD, RINL, RRAD, RSPH1, SBK1, SCN3B, SEPTIN4, SERTAD1, SESN2, SIRT4, SLAMF7, SLC52A1, SLFN5, SMPDL3B, SMTNL2, SPINT1, SPRY1, STON2, TCEA3, TCP11L2, TINCR, TLE6, TMEM52, TMOD2, TNFRSF14, TP53I3, TRANK1, TRIM22, TRIM3, TSPAN10, VANGL2, DNAI3, WNT4, YPEL3, ZMAT3, ZNF385A, ZNF860 (PMID 38460933)
- ABHD3, ARHGDIB, AXL, BAX, BSDC1, CEL, CRABP2, DPYSL4, EMP1, EMP3, FADS3, FLNC, GADD45A, GPR137B, HOMER3, IER5, IL27RA, ITGA2B, KIF1A, KRT80, LAMC2, LGALS7, MLLT11, NETO2, PLAU, POMT1, PROCR, RETSAT, RIPPLY3, RPL34, RRAS, SFN, SPATA18, STMN3, STOM, TAP1, TNFSF9, TUBA4A (PMID 21527772)
- GAPDH, ROS1, STAT1 (PMID 16001973)
- BBC3 (PMID 17581298)
- CXCL8 (PMID 29594315)

The compound results in decreased expression of mRNA:
- CASP3, CASP7, CASP8, CEBPB, FADD, LMNB1, MAP2K4, MAP3K7, MYC, NFKB1, SOS1 (PMID 16001973)
- FGF2, HBEGF (PMID 26800359)
- BCL2 (PMID 17581298)
- COL1A1 (PMID 11216681)
- CYP1A1 (PMID 31470059)
- F3 (PMID 30324315)
- HSPA5 (PMID 34560123)
- LDLR (PMID 32913121)
- MCL1 (PMID 21750559)
- MMP9 (PMID 24956101)
- NTHL1 (PMID 21527772)
- PROM1 (PMID 31226288)
- RAD51 (PMID 27989139)
- TNFRSF10B (PMID 15572759)
- TP53I11 (PMID 19333544)
- VMP1 (PMID 23052036)

The compound results in decreased expression of protein:
- BCL2 (PMID 12927789)
- BCL2L1 (PMID 15592511)
- CDKN1A (PMID 14601052)
- CFLAR (PMID 11234897)
- HMOX1 (PMID 27867098)
- SLC7A11 (PMID 31226288)
- XIAP (PMID 12430140)

The compound results in increased degradation of mRNA:
- RNY1, RNY3, RNY4, RNY5 (PMID 10455152)
- GAS6 (PMID 20048160)
- KPNA3 (PMID 33684389)

The compound results in increased expression of protein:
- BBC3, TP53 (PMID 17581298)
- BAX (PMID 10760829)
- BCL2L1 (PMID 9326359)
- H2AX (PMID 31226288)

The compound results in increased activity of protein:
- CASP3 (PMID 10663630)
- TP53 (PMID 12869419)

The compound results in decreased stability of mRNA:
- AKT1 (PMID 37061066)

The compound results in increased expression of protein alternative form:
- BCL2L1 (PMID 12430140)

The compound results in increased cleavage of protein:
- CASP2 (PMID 10663630)

The compound analog affects the localization of protein:
- FBL (PMID 10942594)

The compound results in decreased secretion of protein:
- IL6 (PMID 11216681)

The compound results in decreased phosphorylation of protein:
- POLR2A (PMID 8126066)

The compound results in increased phosphorylation of protein:
- POLR2A (PMID 8126066)

The compound results in decreased localization of protein:
- SOX17 (PMID 24154490)

The compound results in increased susceptibility to protein:
- TNF (PMID 11880364)

The compound results in increased expression of protein modified form:
- TP53 (PMID 12927789)

Interactions in context:
- [the compound co-treated with nutlin 3] results in increased secretion of AAMDC protein (PMID 38460933)
- [the compound co-treated with nutlin 3] results in increased expression of ABCA12 mRNA (PMID 38460933)
- ABCB1 protein results in decreased susceptibility to the compound (PMID 15725475)
- the compound inhibits the reaction [Estradiol results in increased expression of ABCB1 mRNA] (PMID 19813763)
- the compound inhibits the reaction [Estradiol results in increased expression of ABCB1 protein] (PMID 19813763)
- the compound inhibits the reaction [Progesterone results in increased expression of ABCB1 mRNA] (PMID 19813763)
- the compound inhibits the reaction [Progesterone results in increased expression of ABCB1 protein] (PMID 19813763)
- the compound inhibits the reaction [sodium arsenite results in increased expression of ABCB1 mRNA] (PMID 1967174)
- ABCC1 protein results in decreased susceptibility to the compound (PMID 12067707)
- the compound inhibits the reaction [Bucladesine results in increased expression of ABCC2 mRNA] (PMID 26049102)
- the compound inhibits the reaction [Daunorubicin results in increased expression of ABCG2 mRNA] (PMID 20019844)
- the compound inhibits the reaction [Doxorubicin results in increased expression of ABCG2 mRNA] (PMID 20019844)
- the compound inhibits the reaction [Mitoxantrone results in increased expression of ABCG2 mRNA] (PMID 20019844)
- the compound inhibits the reaction [SHH protein alternative form results in increased expression of ABCG2 protein] (PMID 21625222)
- the compound inhibits the reaction [Sulfasalazine results in increased expression of ABCG2 mRNA] (PMID 20019844)
- [the compound co-treated with nutlin 3] results in increased expression of ABCG4 mRNA (PMID 38460933)
- [the compound co-treated with nutlin 3] results in increased secretion of ABHD14B protein (PMID 38460933)
- [the compound co-treated with nutlin 3] results in increased expression of ABHD4 mRNA (PMID 38460933)
- [the compound co-treated with nutlin 3] results in increased secretion of ABI1 protein (PMID 38460933)
- [the compound co-treated with nutlin 3] results in increased secretion of ACAA1 protein (PMID 38460933)
- [the compound co-treated with nutlin 3] results in increased expression of and results in increased secretion of ACADVL protein (PMID 38460933)
- [the compound co-treated with nutlin 3] results in increased secretion of ACAT1 protein (PMID 38460933)
- [the compound co-treated with nutlin 3] results in increased secretion of ACAT2 protein (PMID 38460933)
- [the compound co-treated with nutlin 3] results in increased expression of ACER2 mRNA (PMID 38460933)
- [the compound co-treated with nutlin 3] results in increased expression of ACHE mRNA (PMID 38460933)
- [the compound co-treated with nutlin 3] results in increased secretion of ACO1 protein (PMID 38460933)
- [the compound co-treated with nutlin 3] results in increased secretion of ACO2 protein (PMID 38460933)
- [the compound co-treated with nutlin 3] results in increased secretion of ACOT1 protein (PMID 38460933)
- [the compound co-treated with nutlin 3] results in increased secretion of ACP1 protein (PMID 38460933)
- [the compound co-treated with nutlin 3] results in increased expression of ACP5 mRNA (PMID 38460933)
- [the compound co-treated with nutlin 3] results in increased secretion of ACP5 protein (PMID 38460933)
- [the compound co-treated with nutlin 3] results in increased expression of ACSL6 mRNA (PMID 38460933)
- [the compound co-treated with nutlin 3] results in increased secretion of ACTA1 protein (PMID 38460933)
- [the compound co-treated with nutlin 3] results in increased expression of ACTA2 mRNA (PMID 38460933)
- [the compound co-treated with nutlin 3] results in increased secretion of ACTR2 protein (PMID 38460933)
- [the compound co-treated with nutlin 3] results in increased expression of ACY3 mRNA (PMID 38460933)
- the compound inhibits the reaction [Hydrogen Peroxide results in increased expression of ADAM9 protein] (PMID 17018608)
- [the compound co-treated with nutlin 3] results in increased expression of ADAMTS7 mRNA (PMID 38460933)
- [the compound co-treated with nutlin 3] results in increased expression of ADCYAP1R1 mRNA (PMID 38460933)
- [the compound co-treated with nutlin 3] results in increased secretion of ADH5 protein (PMID 38460933)
- [the compound co-treated with nutlin 3] results in increased secretion of ADI1 protein (PMID 38460933)
- [the compound co-treated with nutlin 3] results in increased expression of ADORA2B mRNA (PMID 38460933)
- [the compound co-treated with nutlin 3] results in increased expression of ADRB2 mRNA (PMID 38460933)
- the compound inhibits the reaction [Cycloheximide results in increased expression of ADRB2 protein] (PMID 24705868)
- the compound inhibits the reaction [EDN1 protein results in increased expression of ADRB2 mRNA] (PMID 22483689)
- the compound inhibits the reaction [Formoterol Fumarate affects the expression of ADRB2 mRNA] (PMID 24705868)
- [the compound co-treated with nutlin 3] results in increased secretion of ADRM1 protein (PMID 38460933)
- [the compound co-treated with arenobufagin] results in decreased stability of AEBP1 mRNA (PMID 39617010)
- the compound inhibits the reaction [AGT protein results in increased expression of CCL2 mRNA] (PMID 16705055)
- the compound inhibits the reaction [Amiodarone results in increased expression of AGT mRNA] (PMID 17214612)
- [the compound co-treated with nutlin 3] results in increased secretion of AHCY protein (PMID 38460933)
- [the compound co-treated with nutlin 3] results in increased secretion of AHNAK protein (PMID 38460933)
- [the compound co-treated with nutlin 3] results in increased secretion of AHNAK2 protein (PMID 38460933)
- the compound inhibits the reaction [TGFB1 protein results in decreased expression of AHR mRNA] (PMID 9145908)
- [the compound co-treated with TNFSF10 protein] results in increased expression of AIFM1 protein (PMID 17707539)
- [the compound co-treated with nutlin 3] results in increased secretion of AIFM2 protein (PMID 38460933)
- [the compound co-treated with nutlin 3] results in increased expression of and results in increased secretion of AK1 protein (PMID 38460933)
- [the compound co-treated with nutlin 3] results in increased secretion of AKR1A1 protein (PMID 38460933)
- [the compound co-treated with nutlin 3] results in increased secretion of AKR1B10 protein (PMID 38460933)
- [the compound co-treated with nutlin 3] results in increased secretion of AKR1C2 protein (PMID 38460933)
- [the compound co-treated with nutlin 3] results in increased secretion of AKR1C3 protein (PMID 38460933)
- [the compound co-treated with nutlin 3] results in increased expression of AKR1D1 mRNA (PMID 38460933)
- PLD1 protein promotes the reaction [the compound results in increased phosphorylation of and results in increased activity of AKT1 protein] (PMID 14640974)
- YTHDF1 protein affects the reaction [the compound results in decreased stability of AKT1 mRNA] (PMID 37061066)
- YTHDF1 protein affects the reaction [YTHDF2 protein affects the reaction [the compound results in decreased stability of AKT1 mRNA]] (PMID 37061066)
- YTHDF2 protein affects the reaction [the compound results in decreased stability of AKT1 mRNA] (PMID 37061066)
- YTHDF2 protein affects the reaction [YTHDF1 protein affects the reaction [the compound results in decreased stability of AKT1 mRNA]] (PMID 37061066)
- [the compound co-treated with nutlin 3] results in increased secretion of ALDH18A1 protein (PMID 38460933)
- [the compound co-treated with nutlin 3] results in increased secretion of ALDH1A1 protein (PMID 38460933)
- [the compound co-treated with nutlin 3] results in increased secretion of ALDH1A3 protein (PMID 38460933)
- [the compound co-treated with nutlin 3] results in increased secretion of ALDH1B1 protein (PMID 38460933)
- [the compound co-treated with nutlin 3] results in increased expression of ALDH1L1 mRNA (PMID 38460933)
- [the compound co-treated with nutlin 3] results in increased secretion of ALDH3A1 protein (PMID 38460933)
- [the compound co-treated with nutlin 3] results in increased secretion of ALDH4A1 protein (PMID 38460933)
- [the compound co-treated with nutlin 3] results in increased expression of and results in increased secretion of ALDH7A1 protein (PMID 38460933)
- [the compound co-treated with nutlin 3] results in increased expression of ALOX12B mRNA (PMID 38460933)
- [the compound co-treated with nutlin 3] results in increased expression of ALOX5 mRNA (PMID 38460933)
- [the compound co-treated with nutlin 3] results in increased expression of ALPL mRNA (PMID 38460933)
- [the compound co-treated with nutlin 3] results in increased expression of ALPP mRNA (PMID 38460933)
- [the compound co-treated with nutlin 3] results in increased expression of ALS2CL mRNA (PMID 38460933)
- [the compound co-treated with nutlin 3] results in increased secretion of ALYREF protein (PMID 38460933)
- [the compound co-treated with nutlin 3] results in increased expression of AMER1 mRNA (PMID 38460933)
- [the compound co-treated with nutlin 3] results in increased expression of ANGPT4 mRNA (PMID 38460933)
- [the compound co-treated with nutlin 3] results in increased expression of ANKRA2 mRNA (PMID 38460933)
- [the compound co-treated with nutlin 3] results in increased expression of ANKRD20A11P mRNA (PMID 38460933)
- [the compound co-treated with nutlin 3] results in increased expression of ANKRD20A5P mRNA (PMID 38460933)
- [the compound co-treated with nutlin 3] results in increased expression of ANKRD65 mRNA (PMID 38460933)
- [the compound co-treated with nutlin 3] results in increased secretion of ANP32A protein (PMID 38460933)
- [the compound co-treated with nutlin 3] results in increased secretion of AP1G1 protein (PMID 38460933)
- [the compound co-treated with nutlin 3] results in increased secretion of AP2A2 protein (PMID 38460933)
- [the compound co-treated with nutlin 3] results in increased expression of APAF1 mRNA (PMID 38460933)
- [the compound co-treated with nutlin 3] results in increased expression of APLP1 mRNA (PMID 38460933)
- [the compound co-treated with nutlin 3] results in increased secretion of APMAP protein (PMID 38460933)
- [the compound co-treated with nutlin 3] results in increased secretion of APOBEC3C protein (PMID 38460933)
- [the compound co-treated with nutlin 3] results in increased expression of APOD mRNA (PMID 38460933)
- [the compound co-treated with nutlin 3] results in increased expression of APOL1 mRNA (PMID 38460933)
- [the compound co-treated with nutlin 3] results in increased expression of APOL2 mRNA (PMID 38460933)
- [the compound co-treated with nutlin 3] results in increased expression of APOL2 protein (PMID 38460933)
- [the compound co-treated with nutlin 3] results in increased expression of APOL3 mRNA (PMID 38460933)
- [the compound co-treated with nutlin 3] results in increased expression of APOL6 mRNA (PMID 38460933)
- the compound inhibits the reaction [cobaltous chloride results in increased expression of AQP1 mRNA] (PMID 22415096)
- [the compound co-treated with nutlin 3] results in increased expression of AQP11 mRNA (PMID 38460933)
- [the compound co-treated with nutlin 3] results in increased expression of AQP3 mRNA (PMID 38460933)
- [the compound co-treated with nutlin 3] results in increased expression of ARC mRNA (PMID 38460933)
- [the compound co-treated with nutlin 3] results in increased secretion of ARFIP1 protein (PMID 38460933)
- [the compound co-treated with nutlin 3] results in increased expression of ARHGAP25 mRNA (PMID 38460933)
- [the compound co-treated with nutlin 3] results in increased secretion of ARHGDIA protein (PMID 38460933)
- [the compound co-treated with nutlin 3] results in increased expression of ARID5B mRNA (PMID 38460933)
- [the compound co-treated with nutlin 3] results in increased secretion of ARL1 protein (PMID 38460933)
- [the compound co-treated with nutlin 3] results in increased expression of ARL14 mRNA (PMID 38460933)
- [the compound co-treated with nutlin 3] results in increased secretion of ARL3 protein (PMID 38460933)
- [the compound co-treated with nutlin 3] results in increased expression of ARL8A mRNA (PMID 38460933)
- [the compound co-treated with nutlin 3] results in increased secretion of ARL8B protein (PMID 38460933)
- [the compound co-treated with nutlin 3] results in increased expression of ARMCX1 mRNA (PMID 38460933)
- [the compound co-treated with nutlin 3] results in increased secretion of ARPC1A protein (PMID 38460933)
- [the compound co-treated with nutlin 3] results in increased expression of and results in increased secretion of ARSA protein (PMID 38460933)
- [the compound co-treated with nutlin 3] results in increased expression of ARSA mRNA (PMID 38460933)
- [the compound co-treated with nutlin 3] results in increased expression of ARVCF mRNA (PMID 38460933)
- [the compound co-treated with nutlin 3] results in increased expression of ARX mRNA (PMID 38460933)
- [the compound co-treated with nutlin 3] results in increased expression of ASS1 mRNA (PMID 38460933)
- [the compound co-treated with nutlin 3] results in increased secretion of ASS1 protein (PMID 38460933)
- the compound inhibits the reaction [Bortezomib results in increased expression of ATF4 mRNA] (PMID 20022965)
- the compound inhibits the reaction [Bortezomib results in increased expression of ATF4 protein] (PMID 20022965)
- the compound inhibits the reaction [Fenretinide results in increased expression of ATF4 mRNA] (PMID 20022965)
- the compound inhibits the reaction [Fenretinide results in increased expression of ATF4 protein] (PMID 20022965)
- the compound inhibits the reaction [Thapsigargin results in increased expression of ATF4 mRNA] (PMID 20022965)
- the compound inhibits the reaction [Thapsigargin results in increased expression of ATF4 protein] (PMID 20022965)
- [the compound co-treated with nutlin 3] results in increased expression of ATG16L2 mRNA (PMID 38460933)
- [the compound co-treated with nutlin 3] results in increased secretion of ATIC protein (PMID 38460933)
- the compound results in decreased expression of and results in increased phosphorylation of ATM protein (PMID 31226288)
- [the compound co-treated with nutlin 3] results in increased secretion of ATP5F1A protein (PMID 38460933)
- [the compound co-treated with nutlin 3] results in increased secretion of ATP5F1B protein (PMID 38460933)
- [the compound co-treated with nutlin 3] results in increased expression of and results in increased secretion of ATP6AP2 protein (PMID 38460933)
- [the compound co-treated with nutlin 3] results in increased secretion of ATXN7L3B protein (PMID 38460933)
- [the compound co-treated with nutlin 3] results in increased expression of B3GNT7 mRNA (PMID 38460933)
- [the compound co-treated with nutlin 3] results in increased secretion of BAG3 protein (PMID 38460933)
- the compound inhibits the reaction [Lipopolysaccharides results in increased expression of BAG3 mRNA] (PMID 22020323)
- Morphine inhibits the reaction [the compound results in increased expression of BAX protein] (PMID 12927789)
- Naloxone inhibits the reaction [Morphine inhibits the reaction [the compound results in increased expression of BAX protein]] (PMID 12927789)
- [the compound co-treated with nutlin 3] results in increased expression of BBC3 mRNA (PMID 38460933)
- [the compound co-treated with nutlin 3] results in increased secretion of BCCIP protein (PMID 38460933)
- BCL2 protein inhibits the reaction [the compound results in increased susceptibility to TNF protein] (PMID 11880364)
- the compound inhibits the reaction [Arsenic Trioxide results in increased expression of BCL2 protein] (PMID 34303041)
- the compound inhibits the reaction [IL1B results in increased expression of BCL2 protein] (PMID 16492401)
- the compound inhibits the reaction [Paclitaxel results in increased phosphorylation of BCL2 protein] (PMID 11726273)
- the compound inhibits the reaction [TNF results in increased expression of BCL2 protein] (PMID 16492401)
- Morphine inhibits the reaction [the compound results in decreased expression of BCL2 protein] (PMID 12927789)
- Naloxone inhibits the reaction [Morphine inhibits the reaction [the compound results in decreased expression of BCL2 protein]] (PMID 12927789)
- BCL2A1 protein inhibits the reaction [the compound results in increased susceptibility to TNF protein] (PMID 11880364)
- Dexamethasone inhibits the reaction [the compound results in increased expression of BCL2L1 protein] (PMID 9326359)
- [the compound co-treated with nutlin 3] results in increased expression of BEX2 mRNA (PMID 38460933)
- [the compound co-treated with nutlin 3] results in increased expression of BEX4 mRNA (PMID 38460933)
- the compound inhibits the reaction [Vorinostat results in increased cleavage of BID protein] (PMID 11535817)
- [the compound co-treated with nutlin 3] results in increased expression of BIK mRNA (PMID 38460933)
- BIRC3 protein inhibits the reaction [the compound results in increased susceptibility to TNF protein] (PMID 11880364)
- [the compound co-treated with nutlin 3] results in increased secretion of BLMH protein (PMID 38460933)
- [the compound co-treated with nutlin 3] results in increased expression of BLNK mRNA (PMID 38460933)
- [the compound co-treated with nutlin 3] results in increased secretion of BLVRA protein (PMID 38460933)
- [the compound co-treated with nutlin 3] results in increased expression of and results in increased secretion of BLVRB protein (PMID 38460933)
- [the compound co-treated with nutlin 3] results in increased expression of BTBD19 mRNA (PMID 38460933)
- [the compound co-treated with nutlin 3] results in increased secretion of BTF3L4 protein (PMID 38460933)
- [the compound co-treated with nutlin 3] results in increased expression of BTG2 mRNA (PMID 38460933)
- [the compound co-treated with nutlin 3] results in increased expression of BTN3A1 mRNA (PMID 38460933)
- [the compound co-treated with nutlin 3] results in increased expression of BTN3A3 mRNA (PMID 38460933)
- the compound promotes the reaction [[WEHI-539 co-treated with venetoclax co-treated with hydroquinone] results in decreased expression of BTRC mRNA] (PMID 35561756)
- the compound promotes the reaction [[WEHI-539 co-treated with venetoclax] results in decreased expression of BTRC mRNA] (PMID 35561756)
- [the compound co-treated with nutlin 3] results in increased secretion of C11ORF68 protein (PMID 38460933)
- [the compound co-treated with nutlin 3] results in increased expression of C11ORF87 mRNA (PMID 38460933)
- [the compound co-treated with nutlin 3] results in increased expression of C17ORF80 mRNA (PMID 38460933)
- C1QBP protein results in decreased susceptibility to the compound (PMID 25354864)
- [the compound co-treated with nutlin 3] results in increased secretion of C1QBP protein (PMID 38460933)
- [the compound co-treated with nutlin 3] results in increased expression of C1RL mRNA (PMID 38460933)
- [the compound co-treated with nutlin 3] results in increased expression of C4ORF47 mRNA (PMID 38460933)
- [the compound co-treated with nutlin 3] results in increased expression of C5AR1 mRNA (PMID 38460933)
- [the compound co-treated with nutlin 3] results in increased expression of C7ORF57 mRNA (PMID 38460933)
- [the compound co-treated with nutlin 3] results in increased expression of CALCB mRNA (PMID 38460933)
- [the compound co-treated with nutlin 3] results in increased expression of CALCOCO1 mRNA (PMID 38460933)
- [the compound co-treated with nutlin 3] results in increased secretion of CALM3 protein (PMID 38460933)
- [the compound co-treated with nutlin 3] results in increased expression of CAMK2B mRNA (PMID 38460933)
- [the compound co-treated with nutlin 3] results in increased secretion of CAND1 protein (PMID 38460933)
- [the compound co-treated with nutlin 3] results in increased expression of CANT1 protein (PMID 38460933)
- [the compound co-treated with nutlin 3] results in increased secretion of CAP1 protein (PMID 38460933)
- [the compound co-treated with nutlin 3] results in increased secretion of CAP2 protein (PMID 38460933)
- [the compound co-treated with nutlin 3] results in increased expression of and results in increased secretion of CAPG protein (PMID 38460933)
- [the compound co-treated with nutlin 3] results in increased secretion of CAPN1 protein (PMID 38460933)
- [the compound co-treated with nutlin 3] results in increased secretion of CAPN2 protein (PMID 38460933)
- [the compound co-treated with nutlin 3] results in increased secretion of CAPNS1 protein (PMID 38460933)
- [the compound co-treated with nutlin 3] results in increased secretion of CAPZA2 protein (PMID 38460933)
- [the compound co-treated with nutlin 3] results in increased secretion of CARHSP1 protein (PMID 38460933)
- [the compound co-treated with nutlin 3] results in increased expression of CASP10 mRNA (PMID 38460933)
- the compound inhibits the reaction [Arsenic Trioxide results in increased cleavage of CASP3 protein] (PMID 34303041)
- the compound inhibits the reaction [Biological Products results in increased expression of CASP3 mRNA] (PMID 22654482)
- the compound promotes the reaction [TNF results in increased activity of CASP3 protein] (PMID 16492401)
- [TNF co-treated with the compound] results in increased activity of CASP3 protein (PMID 16492401)
- [TNF protein co-treated with the compound] results in increased activity of CASP3 protein (PMID 21496118)
- [the compound co-treated with nutlin 3] results in increased expression of CASP4 mRNA (PMID 38460933)
- [the compound co-treated with nutlin 3] results in increased secretion of CASP7 protein (PMID 38460933)
- [the compound co-treated with TNFSF10 protein] results in increased activity of CASP7 protein (PMID 17707539)
- the compound promotes the reaction [TNF results in increased activity of CASP7 protein] (PMID 16492401)
- [TNF co-treated with the compound] results in increased activity of CASP7 protein (PMID 16492401)
- [TNF protein co-treated with the compound] results in increased activity of CASP7 protein (PMID 21496118)
- [the compound co-treated with TNFSF10 protein] results in increased activity of CASP9 protein (PMID 17707539)
- the compound inhibits the reaction [Rosiglitazone results in increased expression of CAV1 mRNA] (PMID 15314095)
- [the compound co-treated with nutlin 3] results in increased secretion of CAVIN1 protein (PMID 38460933)
- [the compound co-treated with nutlin 3] results in increased secretion of CAVIN2 protein (PMID 38460933)

Compound: Dactinomycin (MeSH D003609)
